1-(3',4'-dichloro-2-fluoro(1,1'-biphenyl)-4-yl)cyclopropanecarboxylic acid
Mus musculus, Comparative Toxicogenomics Database, MeSH C522246

1-(3',4'-dichloro-2-fluoro(1,1'-biphenyl)-4-yl)cyclopropanecarboxylic acid results in decreased secretion of protein:
- App (PMID 17292621)
